Receptor: WNT2B
Organism: Homo sapiens
Protein name: Protein Wnt-2b

Ligands in cell-cell communication lists:
CER1 (Cerberus): listed by OmniPath ligrecextra; inhibition
DKK1 (Dickkopf-related protein 1): listed by OmniPath ligrecextra; inhibition; PMID 11448771, 17804805, 22807036
DKK2 (Dickkopf-related protein 2): listed by OmniPath ligrecextra; inhibition
DKK4 (Dickkopf-related protein 4): listed by OmniPath ligrecextra; inhibition
DRAXIN (Draxin): listed by OmniPath ligrecextra; inhibition
FRZB (Secreted frizzled-related protein 3): listed by OmniPath ligrecextra; inhibition
IGFBP4 (Insulin-like growth factor-binding protein 4): listed by OmniPath ligrecextra; inhibition
NOTUM (Palmitoleoyl-protein carboxylesterase NOTUM): listed by OmniPath ligrecextra; inhibition
PORCN (Protein-serine O-palmitoleoyltransferase porcupine): listed by OmniPath ligrecextra; stimulation
RSPO1 (R-spondin-1): listed by OmniPath ligrecextra; stimulation
RSPO2 (R-spondin-2): listed by OmniPath ligrecextra; stimulation
RSPO3 (R-spondin-3): listed by OmniPath ligrecextra; stimulation
RSPO4 (R-spondin-4): listed by OmniPath ligrecextra; stimulation
SERPINF1 (Pigment epithelium-derived factor): listed by OmniPath ligrecextra; inhibition
SFRP1 (Secreted frizzled-related protein 1): listed by OmniPath ligrecextra; inhibition
SFRP2 (Secreted frizzled-related protein 2): listed by OmniPath ligrecextra; inhibition
SFRP4 (Secreted frizzled-related protein 4): listed by OmniPath ligrecextra; inhibition
SFRP5 (Secreted frizzled-related protein 5): listed by OmniPath ligrecextra; inhibition
SOST (Sclerostin): listed by OmniPath ligrecextra; inhibition
SOSTDC1 (Sclerostin domain-containing protein 1): listed by OmniPath ligrecextra; inhibition
WIF1 (Wnt inhibitory factor 1): listed by OmniPath ligrecextra; inhibition